Enzyme: ULK1
Species: Rattus norvegicus
Database: iPTMnet
Note: the organism is that of the substrates

Substrates (phosphorylation sites) (3):
- Prkaa1 (protein kinase AMP-activated catalytic subunit alpha 1): S360 (UniProt); S397 (UniProt); S486 (UniProt); T368 (UniProt); T488 (UniProt); PMID 21460634
- Prkab2 (protein kinase AMP-activated non-catalytic subunit beta 2): S173 (UniProt); S38 (UniProt); S68 (UniProt); T39 (UniProt); PMID 21460634
- Prkag1 (protein kinase AMP-activated non-catalytic subunit gamma 1): S260 (UniProt); S269 (UniProt); T262 (UniProt); PMID 21460634
